MutS-beta complex (MSH2-MSH3)
Signalling relations curated in SPIKE. Organism: Homo sapiens.
S.Y. Siehler et al. DNA Repair 8 (2009) 242-252
large mispairings of two to ten nucleotides are recognized by hMutS beta.

Complex with members: MSH2, MSH3
Upstream: IDLs activates (+) MutS-beta complex by physical interaction, acting on MSH2 [Buermeyer 1999, PMID 10690417]
Upstream: ICL activates (+) MutS-beta complex by physical interaction, acting on MSH2 [Zhao 2009, PMID 19468048]
Interacts with: IDLs [PMID 16612326]; XPA-RPA [PMID 19468048]